Ortholog: RNA-binding protein VTS1
KEGG ortholog K27407
Symbol: VTS1

## Functional classification
  KEGG Orthology (KO) > Brite Hierarchies > Protein families: genetic information processing > Messenger RNA biogenesis
  KEGG Orthology (KO) > Brite Hierarchies > Protein families: genetic information processing > Membrane trafficking
  Messenger RNA biogenesis > Eukaryotic type > mRNA degradation factors > 3'-5' decay > Other 3'-5' decay factors
  Membrane trafficking > SNARE > SNARE associated proteins > Others

## Genes in model organisms
  Saccharomyces cerevisiae (budding yeast): VTS1
  Schizosaccharomyces pombe (fission yeast): vts1

## Cross-references
  TC: 1.F.1.1.2

## References
  Aviv T et al. The RNA-binding SAM domain of Smaug defines a new family of post-transcriptional regulators. Nat Struct Biol 10:614-21 (2003) PMID:12858164
